Organism: Arabidopsis thaliana
Source: PlantGSEA

Genes (23):
ADA2A AT1G02150 AT1G17090 AT1G20760 AT1G21630 AT1G55040 AT1G69030 AT1G73440 AT3G13500 AT3G59270 AT5G06260 AT5G25230 AT5G40690 AT5G41840 EDA34 EHD1 EHD2 emb1579 LETM1 MEE5 MYB95 SEC3A SEC3B

Gene set: EF-HAND_CONTAINING_PROTEINS_GROUP_I
EF-hand containing proteins ,Group I
Collection: other
